Organism: Homo sapiens
Source: UniProt family, family

Members (4):
- DNAAF2, DNAAF6, PIH1D1, PIH1D2

Category: PIH1